A KEGG ortholog group

[Diseases]
  Spermatogenic failure (H01282)

[Functional classification]
  KEGG Orthology (KO) > Brite Hierarchies > Protein families: metabolism > Protein kinases
  KEGG Orthology (KO) > Brite Hierarchies > Protein families: genetic information processing > Chromosome and associated proteins
  Enzymes > 2. Transferases > 2.7  Transferring phosphorus-containing groups > 2.7.11  Protein-serine/threonine kinases > 2.7.11.1  non-specific serine/threonine protein kinase
  Protein kinases > Serine/threonine kinases: AGC group > AUR family [OT]
  Chromosome and associated proteins > Eukaryotic type > Centromeric chromatin formation proteins > SAC (spindle assembly checkpoint) factors > Protein kinases
  Chromosome and associated proteins > Eukaryotic type > Sister chromatid separation proteins > Aurora kinases

This ortholog is aurora kinase C.
KEGG ortholog K11480
Symbol: AURKC
EC: 2.7.11.1

[Genes in model organisms]
  Homo sapiens (human): AURKC
  Mus musculus (house mouse): Aurkc
  Rattus norvegicus (rat): Aurkc

[References]
  Tang CJ et al. Dynamic localization and functional implications of Aurora-C kinase during male mouse meiosis. Dev Biol 290:398-410 (2006) doi:10.1016/j.ydbio.2005.11.036
  Dieterich K et al. Homozygous mutation of AURKC yields large-headed polyploid spermatozoa and causes male infertility. Nat Genet 39:661-5 (2007) doi:10.1038/ng2027
  Li X et al. Direct association with inner centromere protein (INCENP) activates the novel chromosomal passenger protein, Aurora-C. J Biol Chem 279:47201-11 (2004) doi:10.1074/jbc.M403029200
